Malathion
Musca domestica, Comparative Toxicogenomics Database, MeSH D008294

Malathion results in decreased activity of protein:
- ACHE (PMID 27988393)

Interactions in context:
- Carbofuran promotes the reaction [Malathion results in decreased activity of ACHE protein] (PMID 27988393)
- cypermethrin promotes the reaction [Malathion results in decreased activity of ACHE protein] (PMID 27988393)
- decamethrin promotes the reaction [Malathion results in decreased activity of ACHE protein] (PMID 27988393)
- Malathion promotes the reaction [Carbofuran results in decreased activity of ACHE protein] (PMID 27988393)
- ALPHA-EST7 gene mutant form results in decreased susceptibility to Malathion (PMID 15174280, 15612566)
